caryophyllene
Mus musculus, Comparative Toxicogenomics Database, MeSH C024714

Interactions in context:
- 2-chloro-5-nitrobenzanilide affects the reaction [caryophyllene inhibits the reaction [lipopolysaccharide, E coli O55-B5 results in decreased expression of ARG1 protein]] (PMID 30620895)
- caryophyllene inhibits the reaction [lipopolysaccharide, E coli O55-B5 results in decreased expression of ARG1 protein] (PMID 30620895)
- Imipramine affects the reaction [caryophyllene inhibits the reaction [lipopolysaccharide, E coli O55-B5 results in decreased expression of ARG1 protein]] (PMID 30620895)
- iodopravadoline inhibits the reaction [caryophyllene inhibits the reaction [lipopolysaccharide, E coli O55-B5 results in decreased expression of ARG1 protein]] (PMID 30620895)
- caryophyllene inhibits the reaction [[Methionine deficiency co-treated with Choline deficiency] results in decreased expression of CAT mRNA] (PMID 29097836)
- caryophyllene binds to and results in increased activity of CNR2 protein (PMID 27194477)
- caryophyllene inhibits the reaction [[Methionine deficiency co-treated with Choline deficiency] results in increased expression of COL1A1 mRNA] (PMID 29097836)
- caryophyllene inhibits the reaction [[Methionine deficiency co-treated with Choline deficiency] results in increased activity of GPT protein] (PMID 29097836)
- caryophyllene inhibits the reaction [[Methionine deficiency co-treated with Choline deficiency] results in decreased expression of GPX1 mRNA] (PMID 29097836)
- 2-chloro-5-nitrobenzanilide affects the reaction [caryophyllene promotes the reaction [lipopolysaccharide, E coli O55-B5 results in increased secretion of IL10 protein]] (PMID 30620895)
- caryophyllene promotes the reaction [lipopolysaccharide, E coli O55-B5 results in increased secretion of IL10 protein] (PMID 30620895)
- Imipramine affects the reaction [caryophyllene promotes the reaction [lipopolysaccharide, E coli O55-B5 results in increased secretion of IL10 protein]] (PMID 30620895)
- iodopravadoline inhibits the reaction [caryophyllene promotes the reaction [lipopolysaccharide, E coli O55-B5 results in increased secretion of IL10 protein]] (PMID 30620895)
- 2-chloro-5-nitrobenzanilide affects the reaction [caryophyllene inhibits the reaction [lipopolysaccharide, E coli O55-B5 results in increased secretion of IL1B protein]] (PMID 30620895)
- caryophyllene inhibits the reaction [lipopolysaccharide, E coli O55-B5 results in increased secretion of IL1B protein] (PMID 30620895)
- caryophyllene inhibits the reaction [[Methionine deficiency co-treated with Choline deficiency] results in increased expression of IL1B mRNA] (PMID 29097836)
- Imipramine affects the reaction [caryophyllene inhibits the reaction [lipopolysaccharide, E coli O55-B5 results in increased secretion of IL1B protein]] (PMID 30620895)
- iodopravadoline inhibits the reaction [caryophyllene inhibits the reaction [lipopolysaccharide, E coli O55-B5 results in increased secretion of IL1B protein]] (PMID 30620895)
- caryophyllene inhibits the reaction [[Methionine deficiency co-treated with Choline deficiency] results in increased expression of IL6 mRNA] (PMID 29097836)
- caryophyllene inhibits the reaction [lipopolysaccharide, E coli O55-B5 results in increased expression of NOS2 protein] (PMID 30620895)
- iodopravadoline inhibits the reaction [caryophyllene inhibits the reaction [lipopolysaccharide, E coli O55-B5 results in increased expression of NOS2 protein]] (PMID 30620895)
- caryophyllene inhibits the reaction [[Methionine deficiency co-treated with Choline deficiency] results in decreased expression of SOD2 mRNA] (PMID 29097836)
- caryophyllene inhibits the reaction [[Methionine deficiency co-treated with Choline deficiency] results in increased expression of TGFB1 mRNA] (PMID 29097836)
- 2-chloro-5-nitrobenzanilide affects the reaction [caryophyllene inhibits the reaction [lipopolysaccharide, E coli O55-B5 results in increased secretion of TNF protein]] (PMID 30620895)
- caryophyllene inhibits the reaction [lipopolysaccharide, E coli O55-B5 results in increased secretion of TNF protein] (PMID 30620895)
- Imipramine affects the reaction [caryophyllene inhibits the reaction [lipopolysaccharide, E coli O55-B5 results in increased secretion of TNF protein]] (PMID 30620895)
- iodopravadoline inhibits the reaction [caryophyllene inhibits the reaction [lipopolysaccharide, E coli O55-B5 results in increased secretion of TNF protein]] (PMID 30620895)
- caryophyllene inhibits the reaction [[Lipopolysaccharides co-treated with Dietary Fats] results in increased expression of VCAM1 mRNA] (PMID 28624443)
- caryophyllene inhibits the reaction [[Lipopolysaccharides co-treated with Dietary Fats] results in increased expression of VCAM1 protein] (PMID 28624443)

Effects on cell and tissue processes:
- [caryophyllene binds to and results in increased activity of CNR2 protein] inhibits the reaction [Colforsin results in increased activation of adenylate cyclase activity], in HEK293 Cells (PMID 27194477)
- [caryophyllene binds to and results in increased activity of CNR2 protein] inhibits the reaction [[Colforsin results in increased activation of adenylate cyclase activity] which results in increased abundance of Cyclic AMP], in HEK293 Cells (PMID 27194477)
- [caryophyllene binds to and results in increased activity of CNR2 protein] which results in increased adenylate cyclase-inhibiting G protein-coupled acetylcholine receptor signaling pathway, in HEK293 Cells (PMID 27194477)
- caryophyllene inhibits the reaction [[Colforsin affects cAMP metabolic process] which results in increased abundance of Cyclic AMP], in Brain, Microglia, Cells, Cultured (PMID 30620895)
- iodopravadoline inhibits the reaction [caryophyllene inhibits the reaction [[Colforsin affects cAMP metabolic process] which results in increased abundance of Cyclic AMP]], in Brain, Microglia, Cells, Cultured (PMID 30620895)
- caryophyllene inhibits the reaction [Benzo(a)pyrene results in increased cellular lipid catabolic process], in Liver (PMID 25374376)
- caryophyllene inhibits the reaction [lipopolysaccharide, E coli O55-B5 results in decreased cellular metabolic process], in Brain, Microglia, Cells, Cultured (PMID 30620895)
- Imipramine promotes the reaction [caryophyllene inhibits the reaction [lipopolysaccharide, E coli O55-B5 results in decreased cellular metabolic process]], in Brain, Microglia, Cells, Cultured (PMID 30620895)
- iodopravadoline inhibits the reaction [caryophyllene inhibits the reaction [lipopolysaccharide, E coli O55-B5 results in decreased cellular metabolic process]], in Brain, Microglia, Cells, Cultured (PMID 30620895)
- caryophyllene inhibits the reaction [[Lipopolysaccharides co-treated with Dietary Fats] results in decreased cholesterol homeostasis], in Serum (PMID 28624443)
- caryophyllene inhibits the reaction [[[Lipopolysaccharides co-treated with Dietary Fats] results in decreased cholesterol homeostasis] which results in increased abundance of Cholesterol], in Serum (PMID 28624443)
- caryophyllene inhibits the reaction [[lipopolysaccharide, E coli O55-B5 affects glutathione metabolic process] which results in decreased abundance of Glutathione], in Brain, Microglia, Cells, Cultured, Intracellular Space (PMID 30620895)
- Imipramine affects the reaction [caryophyllene inhibits the reaction [[lipopolysaccharide, E coli O55-B5 affects glutathione metabolic process] which results in decreased abundance of Glutathione]], in Brain, Microglia, Cells, Cultured, Intracellular Space (PMID 30620895)
- iodopravadoline affects the reaction [caryophyllene inhibits the reaction [[lipopolysaccharide, E coli O55-B5 affects glutathione metabolic process] which results in decreased abundance of Glutathione]], in Brain, Microglia, Cells, Cultured, Intracellular Space (PMID 30620895)
- [caryophyllene co-treated with Benzo(a)pyrene] results in increased glutathione transferase activity, in Liver (PMID 25374376)
- caryophyllene results in increased glutathione transferase activity, in Liver (PMID 25374376)
- 2-chloro-5-nitrobenzanilide affects the reaction [caryophyllene inhibits the reaction [[lipopolysaccharide, E coli O55-B5 affects nitric oxide transport] which results in increased secretion of Nitric Oxide]], in Brain, Microglia, Cells, Cultured (PMID 30620895)
- caryophyllene inhibits the reaction [[lipopolysaccharide, E coli O55-B5 affects nitric oxide transport] which results in increased secretion of Nitric Oxide], in Brain, Microglia, Cells, Cultured (PMID 30620895)
- Imipramine affects the reaction [caryophyllene inhibits the reaction [[lipopolysaccharide, E coli O55-B5 affects nitric oxide transport] which results in increased secretion of Nitric Oxide]], in Brain, Microglia, Cells, Cultured (PMID 30620895)
- iodopravadoline inhibits the reaction [caryophyllene inhibits the reaction [[lipopolysaccharide, E coli O55-B5 affects nitric oxide transport] which results in increased secretion of Nitric Oxide]], in Brain, Microglia, Cells, Cultured (PMID 30620895)
- caryophyllene inhibits the reaction [[Lipopolysaccharides co-treated with Dietary Fats] results in increased positive regulation of adipose tissue development], in Adipose Tissue (PMID 28624443)
- caryophyllene inhibits the reaction [[Lipopolysaccharides co-treated with Dietary Fats] results in increased positive regulation of macrophage chemotaxis], in Aorta (PMID 28624443)
- caryophyllene inhibits the reaction [[Lipopolysaccharides co-treated with Dietary Fats] results in increased positive regulation of organ growth], in Liver (PMID 28624443)
- 2-chloro-5-nitrobenzanilide affects the reaction [caryophyllene inhibits the reaction [[lipopolysaccharide, E coli O55-B5 affects prostaglandin secretion] which results in increased secretion of Dinoprostone]], in Brain, Microglia, Cells, Cultured (PMID 30620895)
- caryophyllene inhibits the reaction [[lipopolysaccharide, E coli O55-B5 affects prostaglandin secretion] which results in increased secretion of Dinoprostone], in Brain, Microglia, Cells, Cultured (PMID 30620895)
- Imipramine affects the reaction [caryophyllene inhibits the reaction [[lipopolysaccharide, E coli O55-B5 affects prostaglandin secretion] which results in increased secretion of Dinoprostone]], in Brain, Microglia, Cells, Cultured (PMID 30620895)
- iodopravadoline inhibits the reaction [caryophyllene inhibits the reaction [[lipopolysaccharide, E coli O55-B5 affects prostaglandin secretion] which results in increased secretion of Dinoprostone]], in Brain, Microglia, Cells, Cultured (PMID 30620895)
- caryophyllene inhibits the reaction [Benzo(a)pyrene results in increased protein oxidation], in Liver (PMID 25374376)
- 2-chloro-5-nitrobenzanilide affects the reaction [caryophyllene inhibits the reaction [[lipopolysaccharide, E coli O55-B5 affects reactive oxygen species metabolic process] which results in increased abundance of Reactive Oxygen Species]], in Brain, Microglia, Cells, Cultured, Intracellular Space (PMID 30620895)
- caryophyllene inhibits the reaction [[lipopolysaccharide, E coli O55-B5 affects reactive oxygen species metabolic process] which results in increased abundance of Reactive Oxygen Species], in Brain, Microglia, Cells, Cultured, Intracellular Space (PMID 30620895)
- Imipramine affects the reaction [caryophyllene inhibits the reaction [[lipopolysaccharide, E coli O55-B5 affects reactive oxygen species metabolic process] which results in increased abundance of Reactive Oxygen Species]], in Brain, Microglia, Cells, Cultured, Intracellular Space (PMID 30620895)
- iodopravadoline inhibits the reaction [caryophyllene inhibits the reaction [[lipopolysaccharide, E coli O55-B5 affects reactive oxygen species metabolic process] which results in increased abundance of Reactive Oxygen Species]], in Brain, Microglia, Cells, Cultured, Intracellular Space (PMID 30620895)
- caryophyllene inhibits the reaction [[Lipopolysaccharides co-treated with Dietary Fats] results in decreased triglyceride homeostasis], in Serum (PMID 28624443)
- caryophyllene inhibits the reaction [[[Lipopolysaccharides co-treated with Dietary Fats] results in decreased triglyceride homeostasis] which results in increased abundance of Triglycerides], in Serum (PMID 28624443)
- 2-chloro-5-nitrobenzanilide affects the reaction [caryophyllene inhibits the reaction [[lipopolysaccharide, E coli O55-B5 affects urea transport] which results in decreased secretion of Urea]], in Brain, Microglia, Cells, Cultured (PMID 30620895)
- caryophyllene inhibits the reaction [[lipopolysaccharide, E coli O55-B5 affects urea transport] which results in decreased secretion of Urea], in Brain, Microglia, Cells, Cultured (PMID 30620895)
- Imipramine affects the reaction [caryophyllene inhibits the reaction [[lipopolysaccharide, E coli O55-B5 affects urea transport] which results in decreased secretion of Urea]], in Brain, Microglia, Cells, Cultured (PMID 30620895)
- iodopravadoline inhibits the reaction [caryophyllene inhibits the reaction [[lipopolysaccharide, E coli O55-B5 affects urea transport] which results in decreased secretion of Urea]], in Brain, Microglia, Cells, Cultured (PMID 30620895)
